CTTN (Homo sapiens): relations recorded in Comparative Toxicogenomics Database
This database curates links between chemicals and genes. Its gene-to-gene pairs are inferred by rule, often only because both genes are linked to the same chemical, so the cited papers may not show a direct effect.

CTTN has its expression controlled by FGF2 [PMID 37664457]; NOG [PMID 27188386].
CTTN has its state changed by OGA.
CTTN is affected by 2,2',4,4'-Tetrabromodiphenyl ether [PMID 19095052]; 4,4'-sulfonyldiphenol [PMID 34186270]; 4-hydroxynon-2-enal [PMID 12419474]; 5-fluorouracil [PMID 15585135, 16803524]; Arsenic [PMID 25304211]; Arsenic Trioxide [PMID 15894607]; Bisphenol B [PMID 34186270]; Enterolactone [PMID 19167446]; FR900359 [PMID 37730182]; Rosiglitazone [PMID 25596134]; Vitamin E [PMID 19244175]; aflatoxin B1 [PMID 30157460]; all-trans-retinoic acid [PMID 15894607, 33167477]; antimycin A [PMID 33512557]; aristolochic acid A [PMID 33212167]; atazanavir sulfate [PMID 33819548]; benzene [PMID 19162166]; benzene-1,2,4-triol [PMID 17572062]; benzo[a]pyrene [PMID 27901495]; benzo[a]pyrene diol epoxide I [PMID 19150397]; bisphenol A [PMID 33024228, 37567409]; bisphenol F [PMID 34186270]; caffeine [PMID 35688186]; chenodeoxycholic acid [PMID 33819548]; chloroacetaldehyde [PMID 25596134].
CTTN is affected by cidofovir anhydrous [PMID 25596134]; cisplatin [PMID 21151649, 25596134, 27392435]; clodronic acid [PMID 25596134]; clozapine [PMID 34122009]; cobalt dichloride [PMID 19320972]; copper(II) sulfate [PMID 19549813]; coumarin [PMID 35688186]; coumestrol [PMID 19167446]; crocidolite asbestos [PMID 29523930]; cyclosporin A [PMID 25562108, 33819548]; deguelin [PMID 33512557]; deoxycholic acid [PMID 33819548]; dioxygen [PMID 25596134]; dorsomorphin [PMID 27188386]; doxorubicin [PMID 29803840]; enzyme inhibitor [PMID 23301498]; fenpyroximate [PMID 33512557]; glycochenodeoxycholic acid [PMID 33819548]; glycocholic acid [PMID 33819548]; glycodeoxycholic acid [PMID 33819548]; hexadecanoic acid [PMID 28073184]; ifosfamide [PMID 25596134]; isotretinoin [PMID 20436886]; ivermectin [PMID 32959892]; methyl methanesulfonate [PMID 23649840].
CTTN is affected by methylmercury chloride [PMID 28001369]; methylparaben [PMID 31745603]; nefazodone [PMID 33819548]; nickel atom [PMID 23195993]; nickel subsulfide [PMID 12760830]; paclitaxel [PMID 15907983]; paracetamol [PMID 22230336, 33819548]; phenylmercury acetate [PMID 26272509, 27188386]; pyrimidifen [PMID 33512557]; quercetin [PMID 21632981]; ribonucleotide; rotenone [PMID 33512557]; simvastatin [PMID 14630613]; sodium arsenite [PMID 12760830, 37682722]; tanespimycin [PMID 31370342]; tebufenpyrad [PMID 33512557]; temozolomide [PMID 31758290]; tert-butyl hydroperoxide [PMID 12419474]; titanium dioxide [PMID 30910687]; triclosan [PMID 34681664]; valproic acid [PMID 23179753, 23527032, 28001369, 29154799]; zoledronic acid [PMID 25596134].